Organism: Hahella chejuensis (strain KCTC 2396)

Sub-pathway: 1-deoxy-D-xylulose 5-phosphate from D-glyceraldehyde 3-phosphate and pyruvate
Step 1 of 1: 1-deoxy-D-xylulose-5-phosphate synthase, gene dxs (HCH_05866), UniProt Q2SA08, EC 2.2.1.7
  D-glyceraldehyde 3-phosphate + pyruvate + H(+) = 1-deoxy-D-xylulose 5-phosphate + CO2 [RHEA:12605]
  Cofactors: Mg(2+), thiamine diphosphate
  Evidence for the pathway: by sequence model

Pathway: 1-deoxy-D-xylulose 5-phosphate biosynthesis (metabolic intermediate biosynthesis) in Hahella chejuensis (strain KCTC 2396).
